6,7-O,O-dimethyl-N-deacetylisoipecoside aglycon (cpd33530) in ModelSEED biochemistry

formula C21H28NO6, charge 1, mass 390.455; SMILES C=C[C@H]1[C@H](O)OC=C(C(=O)OC)[C@H]1C[C@@H]1[NH2+]CCc2cc(OC)c(OC)cc21; InChIKey JVBKAPXWUUWPPX-UBIBAOAHSA-O

MetaCyc CPD-14814

Formed in:
- protoemetine => 6,7-O,O-dimethyl-N-deacetylisoipecoside aglycon (rxn42326)
- S-Adenosyl-L-methionine + 6-O-methyl-N-deacetylisoipecoside aglycon <=> S-Adenosyl-homocysteine + H+ + 6,7-O,O-dimethyl-N-deacetylisoipecoside aglycon (rxn44500)